# brother of CDO
KEGG ortholog K20020
Symbol: BOC

Pathways
  Hedgehog signaling pathway (map04340)
  Axon guidance (map04360)

Functional classification
  KEGG Orthology (KO) > Brite Hierarchies > Protein families: signaling and cellular processes > Cell adhesion molecules
  Cell adhesion molecules > Immunoglobulin superfamily > Other

Genes in model organisms
  Homo sapiens (human): BOC
  Mus musculus (house mouse): Boc
  Rattus norvegicus (rat): Boc
  Danio rerio (zebrafish): boc

References
  Okada A et al. Boc is a receptor for sonic hedgehog in the guidance of commissural axons. Nature 444:369-73 (2006) doi:10.1038/nature05246
